Complex: S1PR1-S1PR2 complex
Species: Homo sapiens
Database: CORUM
Description: While there was little S1PR1-S1PR2 association in endothelial cells under basal conditions, both sphingosine 1-phosphate (S1P) and hepatocyte growth factor (HGF) treatment resulted in a significantly increased association. Co-immunoprecipitation experiments identified an S1P/HGF-mediated interaction of ITGB4 with both S1PR2 and S1PR3. An in situ proximity ligation assay (PLA) confirmed a direct ITGB4-S1PR3 association induced by S1P/HGF although a direct association was not detectable between S1PR2 and ITGB4. The results suggest S1PR2 translocation to membrane caveolin-enriched microdomains in response to S1P- or HGF results in a complex formation characterized by an indirect association of S1PR2 with ITGB4 through S1PR1 (PMID: 24851274).
Functions: sphingosine-1-phosphate receptor signaling pathway; G protein-coupled receptor signaling pathway; regulation of establishment of endothelial barrier
Cell line: pulmonary artery endothelial cells
Purification: proximity ligation assay
Reference: PMID 24851274

Subunits (2):
- S1PR1 (sphingosine-1-phosphate receptor 1): Sphingosine 1-phosphate receptor 1
- S1PR2 (sphingosine-1-phosphate receptor 2): Sphingosine 1-phosphate receptor 2
